ENPP2 (Autotaxin, Q13822, 1), Homo sapiens

Lipid metabolism enzyme curated in SwissLipids (SLP:000000641). Curated reactions: 1.

- 1-hexadecanoyl-sn-glycero-3-phosphocholine + H2O => 1-hexadecanoyl-sn-glycero-3-phosphate + choline + H+ [RHEA:38976]